Cofactor and Prosthetic Group Biosynthesis in Escherichia coli ETEC H10407 (part 1 of 2)
Subsystem of iETEC_1333, a genome-scale metabolic model of Escherichia coli ETEC H10407. It holds 227 reactions and 179 genes.

- Apoprotein + CoA -> Acyl carrier protein + H+ + Adenosine 3',5'-bisphosphate in the cytosol. Acyl-carrier protein synthase (EC 2.7.8.7), encoded by ETEC_3721 or ETEC_2776. MetaNetX MNXR95403.
- Chorismate + L-Glutamine -> 4-amino-4-deoxychorismate + L-Glutamate in the cytosol. 4-amino-4-deoxychorismate synthase (EC 2.6.1.85), encoded by ETEC_3611 and ETEC_1844. Rhea 11672, 11675; KEGG R01716; MetaNetX MNXR95440.
- 4-amino-4-deoxychorismate -> 4-Aminobenzoate + H+ + Pyruvate in the cytosol. 4-aminobenzoate synthase (EC 4.1.3.38), encoded by ETEC_1161. Rhea 16201, 16203; KEGG R05553; MetaNetX MNXR95436.
- 4-Aminobenzoate + 6-hydroxymethyl-dihydropterin pyrophosphate -> Dihydropteroate + Diphosphate in the cytosol. Dihydropteroate synthase (EC 2.5.1.15), encoded by ETEC_3442. Rhea 19950, 19949; KEGG R03067; MetaNetX MNXR140085.
- ATP + Dihydropteroate + L-Glutamate -> ADP + 7,8-Dihydrofolate + H+ + Phosphate in the cytosol. Dihydrofolate synthase (EC 6.3.2.12, 6.3.2.17), encoded by ETEC_2451. Rhea 23585, 23587; KEGG R02237; MetaNetX MNXR140043.
- 7,8-Dihydrofolate + H+ + NADPH <-> NADP+ + 5,6,7,8-Tetrahydrofolate in the cytosol. Dihydrofolate reductase (EC 1.5.1.3), encoded by ETEC_1640 or ETEC_0048. Rhea 15010, 15009; KEGG R00939; MetaNetX MNXR97401.
- Glyceraldehyde 3-phosphate + H+ + Pyruvate -> CO2 + 1-deoxy-D-xylulose 5-phosphate in the cytosol. 1-deoxy-D-xylulose 5-phosphate synthase (EC 2.2.1.7), encoded by ETEC_0473. Rhea 12605, 12607; KEGG R05636; MetaNetX MNXR97831.
- 1-deoxy-D-xylulose 5-phosphate + H+ + NADPH -> 2-C-methyl-D-erythritol 4-phosphate + NADP+ in the cytosol. 1-deoxy-D-xylulose reductoisomerase (EC 1.1.1.267), encoded by ETEC_0168. Rhea 13720, 13717; KEGG R05688; MetaNetX MNXR97830.
- 2-C-methyl-D-erythritol 4-phosphate + CTP + H+ -> 4-(cytidine 5'-diphospho)-2-C-methyl-D-erythritol + Diphosphate in the cytosol. 2-C-methyl-D-erythritol 4-phosphate cytidylyltransferase (EC 2.7.7.60), encoded by ETEC_2938. Rhea 13430, 13429; KEGG R05633; MetaNetX MNXR96807.
- 4-(cytidine 5'-diphospho)-2-C-methyl-D-erythritol + ATP -> 2-phospho-4-(cytidine 5'-diphospho)-2-C-methyl-D-erythritol + ADP + H+ in the cytosol. 4-(cytidine 5'-diphospho)-2-C-methyl-D-erythritol kinase (EC 2.7.1.148), encoded by ETEC_1312. Rhea 18437, 18440; KEGG R05634; MetaNetX MNXR96558.
- 2-phospho-4-(cytidine 5'-diphospho)-2-C-methyl-D-erythritol -> 2-C-methyl-D-erythritol 2,4-cyclodiphosphate + CMP in the cytosol. 2-C-methyl-D-erythritol 2,4-cyclodiphosphate synthase (EC 4.6.1.12), encoded by ETEC_2937. Rhea 23864, 23867; KEGG R05637; MetaNetX MNXR101424.
- 2-C-methyl-D-erythritol 2,4-cyclodiphosphate + 2 Flavodoxin reduced + H+ -> 2 Flavodoxin semi oxidized + 1-hydroxy-2-methyl-2-(E)-butenyl 4-diphosphate + H2O in the cytosol. 2C-methyl-D-erythritol 2,4 cyclodiphosphate dehydratase, encoded by (ETEC_3088 and ETEC_2672) or (ETEC_0701 and ETEC_2672). MetaNetX MNXR101450.
- 1-hydroxy-2-methyl-2-(E)-butenyl 4-diphosphate + H+ + NADH -> Dimethylallyl diphosphate + H2O + NAD+ in the cytosol. 1-hydroxy-2-methyl-2-(E)-butenyl 4-diphosphate reductase (dmpp) (EC 1.17.1.2), encoded by ETEC_0029. MetaNetX MNXR97524.
- Dimethylallyl diphosphate + Isopentenyl diphosphate -> Geranyl diphosphate + Diphosphate in the cytosol. Dimethylallyltranstransferase (EC 2.5.1.1), encoded by ETEC_0474. Rhea 22410, 22409; KEGG R01658; MetaNetX MNXR97512.
- Geranyl diphosphate + Isopentenyl diphosphate -> Farnesyl diphosphate + Diphosphate in the cytosol. Geranyltranstransferase (EC 2.5.1.10), encoded by ETEC_0474. Rhea 19361, 19364; KEGG R02003; MetaNetX MNXR99634.
- Farnesyl diphosphate + H2O + Protoheme -> Heme O + Diphosphate in the cytosol. Heme O synthase (EC 2.5.1.-), encoded by ETEC_0481. Rhea 28073, 28070; KEGG R07411; MetaNetX MNXR100596.
- Farnesyl diphosphate + 5 Isopentenyl diphosphate -> All-trans-Octaprenyl diphosphate + 5 Diphosphate in the cytosol. Octaprenyl pyrophosphate synthase (EC 2.5.1.90), encoded by ETEC_3452. Rhea 27801, 27799; KEGG R09248; MetaNetX MNXR102153.
- 1,4-Dihydroxy-2-naphthoate + H+ + All-trans-Octaprenyl diphosphate -> 2-Demethylmenaquinol 8 + CO2 + Diphosphate in the cytosol. 1,4-dihydroxy-2-naphthoate octaprenyltransferase (EC 2.5.1.74), encoded by ETEC_4199. Rhea 30101, 30100; MetaNetX MNXR97408.
- 2-Demethylmenaquinol 8 + S-Adenosyl-L-methionine -> S-Adenosyl-L-homocysteine + H+ + Menaquinol 8 in the cytosol. S-adenosylmethione:2-demthylmenaquinole methyltransferase (menaquinone 8) (EC 2.1.1.163), encoded by ETEC_4110. Rhea 30064, 30063; MetaNetX MNXR95819.
- 4-Hydroxybenzoate + All-trans-Octaprenyl diphosphate -> 3-Octaprenyl-4-hydroxybenzoate + Diphosphate in the cytosol. Hydroxybenzoate octaprenyltransferase (EC 2.5.1.39), encoded by ETEC_4295. Rhea 27783, 27785; KEGG R05615; MetaNetX MNXR100566.
- 3-Octaprenyl-4-hydroxybenzoate + H+ -> 2-Octaprenylphenol + CO2 in the cytosol. Octaprenyl-hydroxybenzoate decarboxylase (EC 4.1.1.98), encoded by ETEC_4118 and ETEC_2447. Rhea 27778, 27780; KEGG R04986; MetaNetX MNXR102201.
- 2-Octaprenylphenol + 0.5 O2 -> 2-Octaprenyl-6-hydroxyphenol in the cytosol. 2-Octaprenylphenol hydroxylase, encoded by ETEC_4112. MetaNetX MNXR102203.
- 2-Octaprenyl-6-hydroxyphenol + S-Adenosyl-L-methionine -> 2-Octaprenyl-6-methoxyphenol + S-Adenosyl-L-homocysteine + H+ in the cytosol. 2-octaprenyl-6-hydroxyphenol methylase (EC 2.1.1.222), encoded by ETEC_2365. Rhea 27772, 27773; KEGG R04988; MetaNetX MNXR102170.
- 2-Octaprenyl-6-methoxyphenol + 0.5 O2 -> 2-Octaprenyl-6-methoxy-1,4-benzoquinol in the cytosol. 2-octaprenyl-6-methoxyphenol hydroxylase, encoded by ETEC_3100. MetaNetX MNXR138671.
- 2-Octaprenyl-6-methoxy-1,4-benzoquinol + S-Adenosyl-L-methionine -> 2-Octaprenyl-3-methyl-6-methoxy- 1,4-benzoquinol + S-Adenosyl-L-homocysteine + H+ in the cytosol. 2-Octaprenyl-6-methoxy-benzoquinol methylase (EC 2.1.1.201), encoded by ETEC_4110. Rhea 27774, 27777; MetaNetX MNXR115030.
- 2-Octaprenyl-3-methyl-6-methoxy- 1,4-benzoquinol + 0.5 O2 -> 2-Octaprenyl-3-methyl-5-hydroxy-6-methoxy-1,4-benzoquinol in the cytosol. 2-Octaprenyl-3-methyl-6-methoxy-1,4-benzoquinol hydroxylase, encoded by ETEC_0690. MetaNetX MNXR138669.
- 2-Octaprenyl-3-methyl-5-hydroxy-6-methoxy-1,4-benzoquinol + S-Adenosyl-L-methionine -> S-Adenosyl-L-homocysteine + H+ + Ubiquinol-8 in the cytosol. 3-Dimethylubiquinonol 3-methyltransferase (EC 2.1.1.64), encoded by ETEC_2365. Rhea 28682, 28680; MetaNetX MNXR97527.
- 2-Octaprenyl-3-methyl-6-methoxy- 1,4-benzoquinol + 2 ATP + 3 H2O + NAD+ -> 2-Octaprenyl-3-methyl-5-hydroxy-6-methoxy-1,4-benzoquinol + 2 ADP + 3 H+ + NADH + 2 Phosphate in the cytosol. 2-Octaprenyl-3-methyl-6-methoxy-1,4-benzoquinol hydroxylase (anaerobic), no gene assigned. MetaNetX MNXR138670.
- 2-Octaprenyl-6-methoxyphenol + 2 ATP + 3 H2O + NAD+ -> 2-Octaprenyl-6-methoxy-1,4-benzoquinol + 2 ADP + 3 H+ + NADH + 2 Phosphate in the cytosol. 2-octaprenyl-6-methoxyphenol hydroxylase (anaerobic), no gene assigned. MetaNetX MNXR138672.
- 2-Octaprenylphenol + 2 ATP + 3 H2O + NAD+ -> 2-Octaprenyl-6-hydroxyphenol + 2 ADP + 3 H+ + NADH + 2 Phosphate in the cytosol. 2-Octaprenylphenol hydroxylase (anaerobic), no gene assigned. MetaNetX MNXR102204.
- Farnesyl diphosphate + 8 Isopentenyl diphosphate -> 8 Diphosphate + Undecaprenyl diphosphate in the cytosol. Undecaprenyl diphosphate synthase (EC 2.5.1.31), encoded by ETEC_0169. MetaNetX MNXR105043.
- Isopentenyl diphosphate <-> Dimethylallyl diphosphate in the cytosol. Isopentenyl-diphosphate D-isomerase (EC 5.3.3.2), encoded by ETEC_3082. Rhea 23286, 23287; KEGG R01123; MetaNetX MNXR100796.
- 1-hydroxy-2-methyl-2-(E)-butenyl 4-diphosphate + H+ + NADH -> H2O + Isopentenyl diphosphate + NAD+ in the cytosol. 1-hydroxy-2-methyl-2-(E)-butenyl 4-diphosphate reductase (ipdp) (EC 1.17.1.2), encoded by ETEC_0029. MetaNetX MNXR100874.
- 2-C-methyl-D-erythritol 2,4-cyclodiphosphate + NADH -> 1-hydroxy-2-methyl-2-(E)-butenyl 4-diphosphate + H2O + NAD+ in the cytosol. 2C-methyl-D-erythritol 2,4 cyclodiphosphate dehydratase, encoded by ETEC_2672. MetaNetX MNXR101448.
- 1-deoxy-D-xylulose 5-phosphate + NAD+ + O-Phospho-4-hydroxy-L-threonine -> CO2 + 2 H2O + H+ + NADH + Pyridoxine 5'-phosphate + Phosphate in the cytosol. Pyridoxine 5'-phosphate synthase, encoded by ETEC_0052 and ETEC_2777. MetaNetX MNXR102439.
- NAD+ + Pyridoxine 5'-phosphate -> H+ + NADH + Pyridoxal 5'-phosphate in the cytosol. Pyridoxine 5'-phosphate oxidase (anaerboic, no gene assigned. MetaNetX MNXR102437.
- D-Alanine + Pyridoxal 5'-phosphate -> Pyridoxamine 5'-phosphate + Pyruvate in the cytosol. D-alanine transaminase, encoded by ETEC_2708 or ETEC_0937. Rhea 28565, 28562; KEGG R01147; MetaNetX MNXR95697.
- H2O + Pyridoxamine 5'-phosphate -> Phosphate + Pyridoxamine in the cytosol. Hypothetical enyme (EC 3.1.3.74), no gene assigned. Rhea 25135, 25138; KEGG R02494; MetaNetX MNXR100763.
- ATP + Pyridoxamine -> ADP + H+ + Pyridoxamine 5'-phosphate in the cytosol. Pyridoxamine kinase (EC 2.7.1.35), encoded by ETEC_2531. Rhea 25104, 25106; KEGG R02493; MetaNetX MNXR103357.
- H2O + O2 + Pyridoxamine 5'-phosphate -> Hydrogen peroxide + Ammonium + Pyridoxal 5'-phosphate in the cytosol. Pyridoxamine 5'-phosphate oxidase (EC 1.4.3.5), encoded by ETEC_1673. Rhea 15818, 15819; KEGG R00277; MetaNetX MNXR103355.
- L-Alanine + Pyridoxal 5'-phosphate -> Pyridoxamine 5'-phosphate + Pyruvate in the cytosol. Alanine transaminase, encoded by ETEC_0937 or ETEC_2708. Rhea 30025, 30026; MetaNetX MNXR95699.
- H2O + Pyridoxal 5'-phosphate -> Phosphate + Pyridoxal in the cytosol. Pyridoxal 5-phosphate phosphatase (EC 3.1.3.74), encoded by ETEC_0499 or ETEC_4103 or ETEC_0770. Rhea 20536, 20535; KEGG R00173; MetaNetX MNXR103368.
- ATP + Pyridoxal -> ADP + H+ + Pyridoxal 5'-phosphate in the cytosol. Pyridoxal kinase (EC 2.7.1.35), encoded by ETEC_1671 or ETEC_2531. Rhea 10225, 10227; KEGG R00174; MetaNetX MNXR103361.
- O2 + Pyridoxine 5'-phosphate -> Hydrogen peroxide + Pyridoxal 5'-phosphate in the cytosol. Pyridoxine 5'-phosphate oxidase (EC 1.4.3.5), encoded by ETEC_1673. Rhea 15151, 15149; KEGG R00278; MetaNetX MNXR102438.
- H2O + Pyridoxine 5'-phosphate -> Phosphate + Pyridoxine in the cytosol. Pyridoxine 5-phosphate phosphatase (EC 3.1.3.74), encoded by ETEC_0770. Rhea 25114, 25113; KEGG R01911; MetaNetX MNXR102440.
- ATP + Pyridoxine -> ADP + H+ + Pyridoxine 5'-phosphate in the cytosol. Pyridoxine kinase (EC 2.7.1.35), encoded by ETEC_2531. Rhea 25111, 25110; KEGG R01909; MetaNetX MNXR103362.
- ATP + Dehydroglycine + 1-deoxy-D-xylulose 5-phosphate + H+ + IscS with bound sulfur + NADPH -> 4-Methyl-5-(2-phosphoethyl)-thiazole + AMP + CO2 + 2 H2O + IscS sulfur acceptor protein + NADP+ + Diphosphate in the cytosol. Thiazole phosphate synthesis, encoded by ETEC_2687 and ETEC_4252 and ETEC_4249 and ETEC_0476 and thiS. MetaNetX MNXR104861.
- 2-Methyl-4-amino-5-hydroxymethylpyrimidine diphosphate + 4-Methyl-5-(2-phosphoethyl)-thiazole + H+ -> Diphosphate + Thiamin monophosphate in the cytosol. Thiamine-phosphate diphosphorylase (EC 2.5.1.3), encoded by ETEC_4253. Rhea 22328, 22329; KEGG R03223; MetaNetX MNXR104908.
- ATP + Thiamin monophosphate -> ADP + Thiamine diphosphate in the cytosol. Thiamine-phosphate kinase (EC 2.7.4.16), encoded by ETEC_0470. Rhea 15913, 15916; KEGG R00617; MetaNetX MNXR104907.
- H2O + Thiamine diphosphate -> H+ + Phosphate + Thiamin monophosphate in the cytosol. Thiamin pyrophosphatase (EC 3.6.1.-, 3.6.1.15), encoded by ETEC_1258. Rhea 27998, 28000; KEGG R00615; MetaNetX MNXR104756.
- ADP + H+ + Thiamine diphosphate -> Adenosine thiamine triphosphate + Phosphate in the cytosol. ThDP adenylyl transferase (EC 2.7.7), no gene assigned. Rhea 35246, 35244; MetaNetX MNXR105006.
- L-Cysteine + IscS sulfur acceptor protein -> L-Alanine + IscS with bound sulfur in the cytosol. ISC Cysteine desulfuration, encoded by ETEC_2687. MetaNetX MNXR100790.
- L-Alanine + Pimeloyl-[acyl-carrier protein] -> 8-Amino-7-oxononanoate + Acyl carrier protein + CO2 in the cytosol. 8-amino-7-oxononanoate synthase (EC 2.3.1.47), encoded by ETEC_0841. KEGG R10124; MetaNetX MNXR95855.
- 8-Amino-7-oxononanoate + S-Adenosyl-L-methionine <-> S-Adenosyl-4-methylthio-2-oxobutanoate + 7,8-Diaminononanoate in the cytosol. Adenosylmethionine-8-amino-7-oxononanoate transaminase (EC 2.6.1.62), encoded by ETEC_0839. Rhea 16863, 16861; KEGG R03231; MetaNetX MNXR95806.
- ATP + CO2 + 7,8-Diaminononanoate -> ADP + Dethiobiotin + 3 H+ + Phosphate in the cytosol. Dethiobiotin synthase (EC 6.3.3.3), encoded by ETEC_0843. Rhea 15807, 15808; KEGG R03182; MetaNetX MNXR97180.
- [2Fe-2S] iron-sulfur cluster + S-Adenosyl-L-methionine + Dethiobiotin -> [2Fe-1S] desulfurated iron-sulfur cluster + Biotin + 5'-Deoxyadenosine + H+ + L-Methionine in the cytosol. Biotin synthase, encoded by ETEC_0840. MetaNetX MNXR96344.
- [2Fe-1S] desulfurated iron-sulfur cluster + IscS with bound sulfur + IscU scaffold protein -> 4 H+ + IscS sulfur acceptor protein + IscU with bound [2Fe-2S] cluster in the cytosol. ISC [2Fe-2S] regeneration, encoded by ETEC_2687 and ETEC_2686. MetaNetX MNXR100766.
- FADH2 + 2 Fe2+ + 2 IscS with bound sulfur + IscU with bound [2Fe-2S] cluster -> FAD + 6 H+ + 2 IscS sulfur acceptor protein + IscU with two bound [2Fe-2S] clusters in the cytosol. ISC [2Fe-2S] Synthesis II, encoded by ETEC_4086 and ETEC_2687 and ETEC_2686. MetaNetX MNXR100768.
- FADH2 + 2 H+ + IscU with two bound [2Fe-2S] clusters -> FAD + IscU with bound [4Fe-4S] cluster in the cytosol. ISC [4Fe-4S] Reduction, encoded by ETEC_2686. MetaNetX MNXR100770.
- 4 H+ + IscU with bound [4Fe-4S] cluster -> [4Fe-4S] iron-sulfur cluster + IscU scaffold protein in the cytosol. ISC [4Fe-4S] Transfer, encoded by ETEC_2685 and ETEC_2686. MetaNetX MNXR100771.
- 2 [4Fe-4S] iron-sulfur cluster + Hydrogen peroxide + 2 H+ -> 2 [3Fe-4S] damaged iron-sulfur cluster + 2 Iron (Fe3+) + 2 H2O in the cytosol. Iron-sulfur cluster damage (peroxide, spontaneous), spontaneous (no gene). MetaNetX MNXR99585.
- [3Fe-4S] damaged iron-sulfur cluster + Fe2+ -> [4Fe-4S] iron-sulfur cluster in the cytosol. Iron-sulfur cluster repair, encoded by ETEC_4562. MetaNetX MNXR99587.
- 2 [4Fe-4S] iron-sulfur cluster + 2 H+ + 2 Nitric oxide -> 2 [3Fe-4S] damaged iron-sulfur cluster + 2 Iron (Fe3+) + H2O + Nitrous oxide in the cytosol. Iron-sulfur cluster damage (nitrous oxide, spontaneous), spontaneous (no gene). MetaNetX MNXR99586.
- FADH2 + 2 Iron (Fe3+) -> FAD + 2 Fe2+ + 2 H+ in the cytosol. Fe(III) reduction, encoded by ETEC_4119. Rhea 30155, 30157; MetaNetX MNXR99524.
- Fe2+ + Protoporphyrin -> 2 H+ + Protoheme in the cytosol. Ferrochelatase (EC 4.99.1.1), encoded by ETEC_0527. Rhea 22585, 22586; KEGG R00310; MetaNetX MNXR99471.
- FADH2 + 2 Fe2+ + 2 IscS with bound sulfur + IscU scaffold protein -> FAD + 6 H+ + 2 IscS sulfur acceptor protein + IscU with bound [2Fe-2S] cluster in the cytosol. ISC [2Fe-2S] Synthesis, encoded by ETEC_4086 and ETEC_2687 and ETEC_2686. MetaNetX MNXR100767.
- 4 H+ + IscU with bound [2Fe-2S] cluster -> [2Fe-2S] iron-sulfur cluster + IscU scaffold protein in the cytosol. ISC [2Fe-2S] Transfer, encoded by ETEC_2685 and ETEC_2686. MetaNetX MNXR100769.
- ATP + FADH2 + 2 Fe2+ + H2O + SufBCD scaffold complex + 2 SufSE with bound sulfur -> ADP + FAD + 7 H+ + Phosphate + SufBCD with bound [2Fe-2S] cluster + 2 SufSE sulfur acceptor complex in the cytosol. SUF [2Fe-2S] Synthesis, encoded by ETEC_4086 and ETEC_1716 and ETEC_1715 and ETEC_1714 and ETEC_1712 and ETEC_1713. MetaNetX MNXR104150.
- ATP + FADH2 + 2 Fe2+ + H2O + SufBCD with bound [2Fe-2S] cluster + 2 SufSE with bound sulfur -> ADP + FAD + 7 H+ + Phosphate + SufBCD with two bound [2Fe-2S] clusters + 2 SufSE sulfur acceptor complex in the cytosol. SUF [2Fe-2S] Synthesis II, encoded by ETEC_4086 and ETEC_1716 and ETEC_1715 and ETEC_1714 and ETEC_1712 and ETEC_1713. MetaNetX MNXR104151.
- FADH2 + 2 H+ + SufBCD with two bound [2Fe-2S] clusters -> FAD + SufBCD with bound [4Fe-4S] cluster in the cytosol. SUF [4Fe-4S] Reduction, encoded by ETEC_1716 and ETEC_1715 and ETEC_1714. MetaNetX MNXR104171.
- 4 H+ + SufBCD with bound [4Fe-4S] cluster -> [4Fe-4S] iron-sulfur cluster + SufBCD scaffold complex in the cytosol. SUF [4Fe-4S] Transfer, encoded by ETEC_1717 and ETEC_1716 and ETEC_1715 and ETEC_1714. MetaNetX MNXR104172.
- [4Fe-4S] iron-sulfur cluster + 2 S-Adenosyl-L-methionine + H+ + NAD+ + Octanoate (protein bound) -> [2Fe-2S] iron-sulfur cluster + 2 5'-Deoxyadenosine + 2 Fe2+ + Lipoate (protein bound) + 2 L-Methionine + NADH in the cytosol. Lipoate synthase, encoded by ETEC_0656. MetaNetX MNXR101090.
- 5'-Deoxyadenosine + H2O -> 5'-deoxyribose + Adenine in the cytosol. 5'-deoxyadenosine nuclosidase, encoded by ETEC_0155. Rhea 29862, 29860; MetaNetX MNXR95069.
- Fe2+ + Sirohydrochlorin -> 3 H+ + Siroheme in the cytosol. Sirohydrochlorin ferrochelatase (EC 4.99.1.4), encoded by ETEC_3619. Rhea 24360, 24361; KEGG R02864; MetaNetX MNXR104375.
- [2Fe-1S] desulfurated iron-sulfur cluster + ATP + H2O + SufBCD scaffold complex + SufSE with bound sulfur -> ADP + 5 H+ + Phosphate + SufBCD with bound [2Fe-2S] cluster + SufSE sulfur acceptor complex in the cytosol. SUF [2Fe-2S] regeneration, encoded by ETEC_1716 and ETEC_1715 and ETEC_1714 and ETEC_1712 and ETEC_1713. MetaNetX MNXR104149.
- 4 H+ + SufBCD with bound [2Fe-2S] cluster -> [2Fe-2S] iron-sulfur cluster + SufBCD scaffold complex in the cytosol. SUF [2Fe-2S] Transfer, encoded by ETEC_1717 and ETEC_1716 and ETEC_1715 and ETEC_1714. MetaNetX MNXR104152.
- L-Cysteine + SufSE sulfur acceptor complex -> L-Alanine + SufSE with bound sulfur in the cytosol. SUF Cysteine desulfuration, encoded by ETEC_1712 and ETEC_1713. MetaNetX MNXR104298.
- IscS with bound sulfur + MoaD Protein with bound AMP + NADH -> AMP + IscS sulfur acceptor protein + MoaD Protein with thiocarboxylate + NAD+ in the cytosol. MoaD sulfuration (nadh, assumed), encoded by ETEC_2687 and ETEC_0849. MetaNetX MNXR101682.
- Cyclic pyranopterin monophosphate + Copper + 2 MoaD Protein with thiocarboxylate -> 5 H+ + 2 MoaD Protein with carboxylate + Molybdopterin in the cytosol. Molybdopterin synthase, encoded by ETEC_0849 and ETEC_0850. MetaNetX MNXR143253.
- ATP + H+ + MoaD Protein with carboxylate -> MoaD Protein with bound AMP + Diphosphate in the cytosol. Molybdopterin synthase sulfurylase, encoded by ETEC_0893. MetaNetX MNXR101736.
- ATP + H+ + Molybdopterin -> Adenylated molybdopterin + Diphosphate in the cytosol. Molybdopterin adenylyltransferase (EC 2.7.7.75), encoded by ETEC_0009. Rhea 31333, 31334; KEGG R09726; MetaNetX MNXR101730.
- Molybdenum cofactor + Adenylated molybdopterin -> AMP + Bis-molybdenum cofactor + Copper in the cytosol. Bis-molybdenum cofactor synthase, encoded by ETEC_0894. MetaNetX MNXR138144.
- Bis-molybdenum cofactor + GTP + H+ -> Bis-molybdopterin mono-guanine dinucleotide + Diphosphate in the cytosol. Bis-molybdopterin guanine dinucleotide synthase (single GDP), encoded by ETEC_4127 or (ETEC_4127 and ETEC_4126). MetaNetX MNXR96315.
- Bis-molybdopterin mono-guanine dinucleotide + GTP + H+ -> Bis-molybdopterin guanine dinucleotide + Diphosphate in the cytosol. Bis-molybdopterin guanine dinucleotide synthase, encoded by ETEC_4127 or (ETEC_4127 and ETEC_4126). MetaNetX MNXR96316.
- Adenylated molybdopterin + Tungsten binding cofactor -> AMP + Tungsten bispterin cofactor + Copper in the cytosol. Tungsten bispterin cofactor synthase, encoded by ETEC_0894. MetaNetX MNXR138151.
- Tungsten bispterin cofactor + GTP + H+ -> Tungsten bispterin cofactor mono-guanine dinucleotide + Diphosphate in the cytosol. Tungsten bispterin guanine dinucleotide synthase (single GDP), encoded by ETEC_4127 or (ETEC_4127 and ETEC_4126). MetaNetX MNXR96356.
- Tungsten bispterin cofactor mono-guanine dinucleotide + GTP + H+ -> Tungsten bispterin cofactor guanine dinucleotide + Diphosphate in the cytosol. Tungsten bispterin guanine dinucleotide synthase, encoded by ETEC_4127 or (ETEC_4127 and ETEC_4126). MetaNetX MNXR96357.
- 2 H+ + Molybdate + Adenylated molybdopterin -> AMP + Copper + H2O + Molybdenum cofactor in the cytosol. Molybdenum cofactor synthase, encoded by ETEC_0894. MetaNetX MNXR138626.
- CTP + H+ + Molybdenum cofactor -> Molybdopterin cytosine dinucleotide + Diphosphate in the cytosol. Molybdopterin cytidine dinucleotide synthase, encoded by ETEC_3071. MetaNetX MNXR138625.
- GTP + H+ + Molybdenum cofactor -> Molybdopterin guanine dinucleotide + Diphosphate in the cytosol. Molybdopterin guanine dinucleotide synthase, encoded by ETEC_4127 or (ETEC_4127 and ETEC_4126). MetaNetX MNXR138629.
- 2 H+ + Adenylated molybdopterin + Tungstate -> AMP + Copper + H2O + Tungsten binding cofactor in the cytosol. Tungsten pterin cofactor synthase, encoded by ETEC_0894. MetaNetX MNXR138920.
- ATP + L-Cysteine + 1-deoxy-D-xylulose 5-phosphate + L-Tyrosine -> 4-Hydroxy-benzyl alcohol + 4-Methyl-5-(2-phosphoethyl)-thiazole + L-Alanine + AMP + CO2 + H2O + H+ + Diphosphate in the cytosol. Thiazole phosphate synthesis, encoded by ETEC_2687 and ETEC_4252 and (ETEC_4249 and ETEC_4250) and ETEC_0476 and thiS. MetaNetX MNXR104858.
- ATP + L-Cysteine + L-Glutamate -> ADP + Gamma-L-Glutamyl-L-cysteine + H+ + Phosphate in the cytosol. Gamma-glutamylcysteine synthetase (EC 6.3.2.2), encoded by ETEC_2884. Rhea 13285, 13287; KEGG R00894; MetaNetX MNXR100074.
- ATP + Gamma-L-Glutamyl-L-cysteine + Glycine -> ADP + Reduced glutathione + H+ + Phosphate in the cytosol. Glutathione synthetase (EC 6.3.2.3), encoded by ETEC_3137. Rhea 13558, 13557; KEGG R00497; MetaNetX MNXR100450.
- Formaldehyde + Reduced glutathione <-> Hydroxymethylglutathione in the cytosol. Formaldehyde glutathione ligase (spontaneous) (EC 4.4.1.22), spontaneous (no gene). Rhea 22488, 22490; KEGG R06982; MetaNetX MNXR99239.
- Hydroxymethylglutathione + NAD+ <-> S-Formylglutathione + H+ + NADH in the cytosol. Formaldehyde dehydrogenase (EC 1.1.1.284), encoded by ETEC_0412. Rhea 19985, 19987; KEGG R06983; MetaNetX MNXR99237.
- S-Formylglutathione + H2O -> Formate + Reduced glutathione + H+ in the cytosol. S-Formylglutathione hydralase (EC 3.1.2.12), encoded by ETEC_2289 or ETEC_0411. Rhea 14963, 14964; KEGG R00527; MetaNetX MNXR104357.
- Oxidized glutathione + H+ + NADPH <-> 2 Reduced glutathione + NADP+ in the cytosol. Glutathione oxidoreductase (EC 1.8.1.7), encoded by ETEC_3747. Rhea 11740, 11743; KEGG R00115; MetaNetX MNXR100098.
- ATP + L-Glutamate + TRNA (Glu) -> AMP + L-Glutamyl-tRNA(Glu) + Diphosphate in the cytosol. Glutamyl-tRNA synthetase (EC 6.1.1.17, 6.1.1.24), encoded by ETEC_2516. KEGG R05578; MetaNetX MNXR100295.
- L-Glutamyl-tRNA(Glu) + H+ + NADPH -> L-Glutamate 1-semialdehyde + NADP+ + TRNA (Glu) in the cytosol. Glutamyl-tRNA reductase (EC 1.2.1.70), encoded by ETEC_1314. KEGG R04109; MetaNetX MNXR100294.
- L-Glutamate 1-semialdehyde <-> 5-Amino-4-oxopentanoate in the cytosol. Glutamate-1-semialdehyde aminotransferase (EC 5.4.3.8), encoded by ETEC_0150. Rhea 14265, 14267; KEGG R02272; MetaNetX MNXR99850.
- 2 5-Amino-4-oxopentanoate -> 2 H2O + H+ + Porphobilinogen in the cytosol. Porphobilinogen synthase (EC 4.2.1.24), encoded by ETEC_0423. Rhea 24064, 24066; KEGG R00036; MetaNetX MNXR103095.
- H2O + 4 Porphobilinogen -> Hydroxymethylbilane + 4 Ammonium in the cytosol. Hydroxymethylbilane synthase (EC 2.5.1.61, 4.3.1.8), encoded by ETEC_4084. Rhea 13187, 13186; KEGG R00084; MetaNetX MNXR100658.
- Hydroxymethylbilane -> H2O + Uroporphyrinogen III in the cytosol. Uroporphyrinogen-III synthase (EC 4.2.1.75), encoded by ETEC_4083. Rhea 18966, 18968; KEGG R03165; MetaNetX MNXR105139.
- 2 S-Adenosyl-L-methionine + Uroporphyrinogen III -> 2 S-Adenosyl-L-homocysteine + Dihydrosirohydrochlorin + H+ in the cytosol. Uroporphyrinogen methyltransferase (EC 2.1.1.107), encoded by ETEC_4082 or ETEC_3619. Rhea 32462, 32461; KEGG R03194; MetaNetX MNXR105137.
- Dihydrosirohydrochlorin + NAD+ -> H+ + NADH + Sirohydrochlorin in the cytosol. Sirohydrochlorin dehydrogenase (NAD) (EC 1.3.1.76), encoded by ETEC_3619. Rhea 15613, 15614; KEGG R03947; MetaNetX MNXR104373.
- Co2+ + Dihydrosirohydrochlorin -> Cobalt-precorrin-2 + 2 H+ in the cytosol. Sirohydrochlorin cobaltochelatase (EC 4.99.1.3), encoded by ETEC_3619. Rhea 26269, 26270; MetaNetX MNXR97796.
- 4 H+ + Uroporphyrinogen III -> 4 CO2 + Coproporphyrinogen III in the cytosol. Uroporphyrinogen decarboxylase (uroporphyrinogen III) (EC 4.1.1.37), encoded by ETEC_4257. Rhea 19868, 19865; KEGG R03197; MetaNetX MNXR105140.
- Coproporphyrinogen III + 2 H+ + O2 -> 2 CO2 + 2 H2O + Protoporphyrinogen IX in the cytosol. Coproporphyrinogen oxidase (O2 required) (EC 1.3.3.3), encoded by ETEC_2549. Rhea 18257, 18258; KEGG R03220; MetaNetX MNXR96880.
- 1.5 O2 + Protoporphyrinogen IX -> 3 H2O + Protoporphyrin in the cytosol. Protoporphyrinogen oxidase (aerobic) (EC 1.3.3.4), encoded by ETEC_4125. MetaNetX MNXR103128.
- 3 Fumarate + Protoporphyrinogen IX -> Protoporphyrin + 3 Succinate in the cytosol. Protoporphyrinogen oxidase (anaerobic) (EC 1.3.3.4), encoded by ETEC_4125. MetaNetX MNXR103130.